Pathway figure: STING signaling pathway-driven reprogramming of the GBM immune landscape
Paper: STING signaling pathway: An oasis in the glioblastoma immune desert. Yafei Wang, et al. Theranostics. 2026;16(7). PMC12846729, F4
Possible Homo sapiens genes, matched automatically to the figure's text: CCL3, IFIT1, CXCL10, CCL2, CCL5, CXCL9, CXCL11, CD163, CD86, CD80, ARG1, CD4

Caption: STING signaling pathway-driven reprogramming of the GBM immune landscape. Activation of the cGAS-STING signaling pathway potently stimulates innate interferon responses and pro-inflammatory signaling, playing a pivotal role in remodeling the immunosuppressive landscape of GBM. Upon activation, the STING signaling pathway induces type I IFNs, cytokines (e.g., IL-6, TNF-α), interferon-stimulated genes (ISGs), and chemokines (e.g., CXCL9/10/11, CCL2/3/4). This secretory milieu promotes recruitment, differentiation, maturation, and priming of various immune cells (e.g., MDSCs, DCs, TAMs, NK cells, neutrophils). STING activation can shift TAMS from a suppressive state toward an inflammatory and phagocytic phenotype. Furthermore, it facilitates the infiltration and enhances the effector function of CD8⁺ T cells. TAMs: tumor-associated macrophages; MDSCs: myeloid-derived suppressor cells; NK cells: natural killer cells; DC(s): dendritic cell(s); Tregs: regulatory T cells; ICB: Immune Checkpoint Blockade; TLS: tertiary lymphoid structures
